MNXR94831: Aldehyde dehydrogenase 3 4 dihydroxyphenylacetaldehyde NAD

Reaction: NADH (MNXM10) + 2 H(+) (MNXM1) + 3,4-dihydroxyphenylacetate (MNXM645) = 3,4-dihydroxyphenylacetaldehyde (MNXM1401) + NAD(+) (MNXM8) + H2O (WATER)
Mass and charge balanced.
Compounds:
- NADH (MNXM10; chebi:57945), C21H27N7O14P2, charge -2, SMILES NC(=O)C1=CN([C@@H]2O[C@H](COP(=O)([O-])OP(=O)([O-])OC[C@H]3O[C@@H](N4C=NC5=C4N=CN=C5N)[C@H](O)[C@@H]3O)[C@@H](O)[C@H]2O)C=CC1
- H(+) (MNXM1; mnx:PROTON), H, charge 1, SMILES [H+]
- 3,4-dihydroxyphenylacetate (MNXM645; chebi:17612), C8H7O4, charge -1, SMILES O=C([O-])CC1=CC=C(O)C(O)=C1
- 3,4-dihydroxyphenylacetaldehyde (MNXM1401; chebi:27978), C8H8O3, charge 0, SMILES O=CCC1=CC=C(O)C(O)=C1
- NAD(+) (MNXM8; chebi:57540), C21H26N7O14P2, charge -1, SMILES NC(=O)C1=CC=C[N+]([C@@H]2O[C@H](COP(=O)([O-])OP(=O)([O-])OC[C@H]3O[C@@H](N4C=NC5=C4N=CN=C5N)[C@H](O)[C@@H]3O)[C@@H](O)[C@H]2O)=C1
- H2O (WATER; mnx:WATER), H2O, charge 0, SMILES [H]O[H]
EC numbers: 1.2.1.29 (aryl-aldehyde dehydrogenase); 1.2.1.3 (aldehyde dehydrogenase (NAD(+))); 1.2.1.39 (phenylacetaldehyde dehydrogenase); 1.2.1.5 (aldehyde dehydrogenase [NAD(P)(+)])

The same reaction in each source database:
- BiGG 34DHALDD (Aldehyde dehydrogenase 3 4 dihydroxyphenylacetaldehyde NAD): 2 H+ + Nicotinamide adenine dinucleotide - reduced + 3-4-Dihydroxyphenylacetate = H2O H2O + Nicotinamide adenine dinucleotide + 3,4-Dihydroxyphenylacetaldehyde
- KEGG R03300 (3,4-dihydroxyphenylacetaldehyde:NAD+ oxidoreductase): 3,4-Dihydroxyphenylacetaldehyde + NAD+ + H2O <=> 3,4-Dihydroxyphenylacetate + NADH + H+
- MetaCyc RXN6666-5: 3,4-dihydroxyphenylacetaldehyde + NAD+ + H2O => 2 H+ + (3,4-dihydroxyphenyl)acetate + NADH
- Rhea 69080: 3,4-dihydroxyphenylacetaldehyde + NAD(+) + H2O = 3,4-dihydroxyphenylacetate + NADH + 2 H(+)
- SABIO-RK 3118: NAD+ + H2O + 3,4-Dihydroxyphenylacetaldehyde = NADH + H+ + 3,4-Dihydroxyphenylacetate
- ModelSEED rxn02364 (3,4-Dihydroxyphenylacetaldehyde:NAD+ oxidoreductase; R03300): H2O + NAD + Protocatechuatealdehyde = NADH + 2 H+ + Homoprotocatechuate
- ModelSEED rxn28889 (RXN6666-5.m; 3,4-Dihydroxyphenylacetaldehyde:NAD+ oxidoreductase): H2O + NAD + Protocatechuatealdehyde = NADH + 2 H+ + Homoprotocatechuate
- VMH 34DHPLACOX: Water + Nicotinamide adenine dinucleotide + 3,4-Dihydroxyphenylacetaldehyde => 2 h + Nicotinamide adenine dinucleotide - reduced + (3,4-dihydroxyphenyl)acetate
